Gluconeogenesis in Clostridium novyi (strain NT)

Class: Carbohydrate biosynthesis

Member: Fructose-1,6-bisphosphatase class 3, gene fbp (NT01CX_1512), UniProt A0PYZ1, EC 3.1.3.11
  beta-D-fructose 1,6-bisphosphate + H2O = beta-D-fructose 6-phosphate + phosphate [RHEA:11064]
  Cofactors: Mn(2+)
  Evidence for the pathway: by sequence model
Member: Glucose-6-phosphate isomerase, gene pgi (NT01CX_0441), UniProt A0Q2R0, EC 5.3.1.9
  alpha-D-glucose 6-phosphate = beta-D-fructose 6-phosphate [RHEA:11816]
  Location: Cytoplasm
  Evidence for the pathway: by sequence model
Member: Triosephosphate isomerase, gene tpiA (NT01CX_1412), UniProt A0PYP2, EC 5.3.1.1
  D-glyceraldehyde 3-phosphate = dihydroxyacetone phosphate [RHEA:18585]
  Location: Cytoplasm
  Function: Involved in the gluconeogenesis. Catalyzes stereospecifically the conversion of dihydroxyacetone phosphate (DHAP) to D-glyceraldehyde-3-phosphate (G3P).
  Evidence for the pathway: by sequence model
